Candidate Homo sapiens genes, from OCR of the figure and alias matching: GSK3B, VANGL1, VANGL2, PTCH1, SMO, PRICKLE1, PRICKLE2, SMAD2, SMAD3, RAC1, RHOA, SMAD5, SMAD1, SMAD4, APC, CTNNB1, MYC, HES1, HEY1

Caption: Crosstalk between Wnt, Notch, TGFβ, BMP, and Hedgehog signaling pathways. β-catenin activates the Notch signaling pathway. GSK3β phosphorylates NICD and activates Notch signaling, while Notch degrades β-catenin and negatively regulates its stability. As for the Hedgehog pathway, Wnt inhibits it by Gli3. The expression of ligands and components, such as Wnts, LRP5, Axin, BMP2, and TGF-β, is determined by TGF-β/BMP signaling and Wnt signaling, and these two signaling pathways are connected by the interaction between Smad7 and Axin
Paper: Reviewing the Genetic and Molecular Foundations of Congenital Spinal Deformities: Implications for Classification and Diagnosis. Diana Samarkhanova, et al. J Clin Med. 2025 Feb;14(4). PMC11856472, F3
Pathway figure: Crosstalk between Wnt, Notch, TGFB, BMP, and Hedgehog signaling pathways
